Identification of Pathway Markers in Intracranial Aneurysm Using Genome-Wide Association Data from Two Different Populations
The Identification of Pathway Markers in Intracranial Aneurysm Using Genome-Wide Association Data from Two Different Populations. Burcu Bakir-Gungor, et al. PLoS One. 2013;8(3):e57022. PMC3590201, F2

The shade of red color in genes indicates the number of targeted SNPs in JP population per base pair of the gene. Red refers to the highest targeted gene, whereas white refers to a gene product, not targeted by the SNPs. Blue border indicates that the gene is found to be differentially expressed.

Candidate Homo sapiens genes, from OCR of the figure and alias matching: SMAD4, IFNG, SMAD6, SMAD7, SKP1, LTBP1, RHOA, FST, PITX2, NODAL
Candidate Mus musculus genes, from OCR of the figure and alias matching: Smad4, ras, Ifng, Smad6, Smad7, Skp1, Rhoa, Fst, Pitx2, Nodal
